4 reactions in ModelSEED biochemistry, ordered through shared intermediates.

1. rxn19159 | (2R,3R)-3-methylornithine synthase | L-Lysine <=> (2R,3R)-3-methylornithine | EC 5.4.99.58; dG'0 -0.3 +/- 0.5 kcal/mol (eQuilibrator)
2. rxn23366 | (2R,3R)-3-methylornithyl-N6-lysine synthase | ATP + L-Lysine + (2R,3R)-3-methylornithine <=> ADP + Phosphate + H+ + (2R,3R)-3-methylornithinyl-N6-lysine | dG'0 -6.3 +/- 0.6 kcal/mol (eQuilibrator)
3. rxn23370 | (3R)-3-methyl-D-glutamyl-semialdehyde-Nepsilon-L-lysine synthase | Acceptor + (2R,3R)-3-methylornithinyl-N6-lysine <=> NH3 + (2R,3R)-3-methylglutamyl-5-semialdehyde-N6-lysine + Donor-H2
4. rxn47287 | (3R)-3-methyl-D-glutamyl-semialdehyde-Nepsilon-L-lysine synthase | NAD + (2R,3R)-3-methylornithinyl-N6-lysine <=> NADH + NH3 + 2 H+ + Pyrrolysine

Name of this MetaCyc pathway: L-pyrrolysine biosynthesis
Classes: Proteinogenic Amino Acid Biosynthesis; Amino Acid Biosynthesis